Organism: Helicobacter pylori (strain ATCC 700392 / 26695) (Campylobacter pylori)

Sub-pathway: S-adenosyl-L-methionine from L-methionine
Step 1 of 1: S-adenosylmethionine synthase, gene metK (HP_0197), UniProt P56460, EC 2.5.1.6
  L-methionine + ATP + H2O = S-adenosyl-L-methionine + phosphate + diphosphate [RHEA:21080]
  Cofactors: Mg(2+), K(+)
  Location: Cytoplasm
  Function: Catalyzes the formation of S-adenosylmethionine (AdoMet) from methionine and ATP. The overall synthetic reaction is composed of two sequential steps, AdoMet formation and the subsequent tripolyphosphate hydrolysis which occurs prior to release of AdoMet from the enzyme.
  Evidence for the pathway: by sequence model

Pathway: S-adenosyl-L-methionine biosynthesis (amino-acid biosynthesis) in Helicobacter pylori (strain ATCC 700392 / 26695) (Campylobacter pylori).
